4,8,12-trimethyltridecanoyl-CoA(4-) (Homo sapiens): relations recorded in Recon X
The pairs below are inferred automatically from reactions and complexes. Any citations are for those, not for the pair itself.

4,8,12-trimethyltridecanoyl-CoA(4-) is used to produce hydrogen peroxide [PMID 9271077, 11356164].